# P1,P6-bis(5'-adenosyl)hexaphosphate nucleotidohydrolase (ATP-forming)
KEGG reaction R09879

Equation
P1,P6-Bis(5'-adenosyl)hexaphosphate + H2O <=> 2 ATP

Compounds
  H2O (C00001, H2O)
  ATP (C00002, C10H16N5O13P3)
  P1,P6-Bis(5'-adenosyl)hexaphosphate (C20190, C20H30N10O25P6)

Substrate-product pairs
  ATP / P1,P6-Bis(5'-adenosyl)hexaphosphate (RC00002)

Enzymes
  diadenosine hexaphosphate hydrolase (ATP-forming) (EC 3.6.1.61)

Cross-references
  RHEA: 32046
